OptFlux repository model iIN800: Cytosolic fatty acid synthesis
Organism: Saccharomyces cerevisiae S288C
45 reactions and 3 genes.

1. Enoyl-[acyl-carrier-protein] reductase [NADH], EC 1.3.1.9
   trans-hexadec-2-enoyl-[acp]_C16H29OSR + NADPH_C21H30N7O17P3 <-> hexadecanoyl-[acp]_C16H31OSR + NADP(+)_C21H28N7O17P3  (cytosol)
   Genes: FAS1 [YKL182W]

2. 3-oxoacyl-[acyl-carrier-protein] synthase, EC 2.3.1.41
   hexadecanoyl-[acp]_C16H31OSR + malonyl-[acp]_C3H3O3SR -> acyl-carrier protein_HSR + 3-oxostearoyl-[acp]_C18H33O2SR + CO2_CO2  (cytosol)
   Genes: FAS2 [YPL231W]

3. 3-oxoacyl-[acyl-carrier-protein] reductase, EC 1.1.1.100
   3-oxostearoyl-[acp]_C18H33O2SR + NADPH_C21H30N7O17P3 <-> 3-hydroxyoctadecanoyl-[acp]_C18H35O2SR + NADP(+)_C21H28N7O17P3  (cytosol)
   Genes: FAS2 [YPL231W]

4. 3-oxoacyl-[acyl-carrier-protein] reductase, EC 1.1.1.100
   3-oxotetradecanoyl-[acp]_C14H25O2SR + NADPH_C21H30N7O17P3 <-> (R)-3-hydroxytetradecanoyl-[acp]_C14H27O2SR + NADP(+)_C21H28N7O17P3  (cytosol)
   Genes: FAS2 [YPL231W]

5. 3-oxoacyl-[acyl-carrier-protein] reductase, EC 1.1.1.100
   3-oxohexanoyl-[acp]_C6H9O2SR + NADPH_C21H30N7O17P3 <-> (R)-3-hydroxyhexanoyl-[acp]_C6H11O2SR + NADP(+)_C21H28N7O17P3  (cytosol)
   Genes: FAS2 [YPL231W]

6. Enoyl-[acyl-carrier-protein] reductase [NADH], EC 1.3.1.9
   trans-oct-2-enoyl-[acp]_C8H13OSR + NADPH_C21H30N7O17P3 <-> octanoyl-[acp]_C8H15OSR + NADP(+)_C21H28N7O17P3  (cytosol)
   Genes: FAS1 [YKL182W]

7. 3-oxoacyl-[acyl-carrier-protein] reductase, EC 1.1.1.100
   3-oxododecanoyl-[acp]_C12H21O2SR + NADPH_C21H30N7O17P3 <-> (R)-3-hydroxydodecanoyl-[acp]_C12H23O2SR + NADP(+)_C21H28N7O17P3  (cytosol)
   Genes: FAS2 [YPL231W]

8. 3-oxoacyl-[acyl-carrier-protein] reductase, EC 1.1.1.100
   NADPH_C21H30N7O17P3 + acetoacetyl-[acp]_C4H5O2SR <-> (R)-3-hydroxybutanoyl-[acp]_C4H7O2SR + NADP(+)_C21H28N7O17P3  (cytosol)
   Genes: FAS2 [YPL231W]

9. Enoyl-[acyl-carrier-protein] reductase [NADH], EC 1.3.1.9
   NADPH_C21H30N7O17P3 + trans-dec-2-enoyl-[acp]_C10H17OSR <-> decanoyl-[acp]_C10H19OSR + NADP(+)_C21H28N7O17P3  (cytosol)
   Genes: FAS1 [YKL182W]

10. 3-oxoacyl-[acyl-carrier-protein] synthase, EC 2.3.1.41
   decanoyl-[acp]_C10H19OSR + malonyl-[acp]_C3H3O3SR -> acyl-carrier protein_HSR + 3-oxododecanoyl-[acp]_C12H21O2SR + CO2_CO2  (cytosol)
   Genes: FAS2 [YPL231W]

11. [Acyl-carrier-protein] malonyltransferase, EC 2.3.1.39
   acyl-carrier protein_HSR + malonyl-CoA_C24H38N7O19P3S <-> coenzyme A_C21H36N7O16P3S + malonyl-[acp]_C3H3O3SR  (cytosol)
   Genes: FAS1 [YKL182W]

12. [Acyl-carrier-protein] acetyltransferase, EC 2.3.1.38
   acyl-carrier protein_HSR + acetyl-CoA_C23H38N7O17P3S <-> coenzyme A_C21H36N7O16P3S + acetyl-[acp]_C2H3OSR  (cytosol)
   Genes: FAS1 [YKL182W]

13. 3-oxoacyl-[acyl-carrier-protein] synthase, EC 2.3.1.41
   acetyl-[acp]_C2H3OSR + malonyl-[acp]_C3H3O3SR -> acyl-carrier protein_HSR + acetoacetyl-[acp]_C4H5O2SR + CO2_CO2  (cytosol)
   Genes: FAS2 [YPL231W]

14. [Acyl-carrier-protein] acetyltransferase, EC 2.3.1.38
   coenzyme A_C21H36N7O16P3S + decanoyl-[acp]_C10H19OSR <-> acyl-carrier protein_HSR + decanoyl-CoA_C31H54N7O17P3S  (cytosol)
   Genes: FAS1 [YKL182W]

15. [Acyl-carrier-protein] acetyltransferase, EC 2.3.1.38
   coenzyme A_C21H36N7O16P3S + dodecanoyl-[acp]_C12H23OSR <-> acyl-carrier protein_HSR + lauroyl-CoA_C33H58N7O17P3S  (cytosol)
   Genes: FAS1 [YKL182W]

16. [Acyl-carrier-protein] acetyltransferase, EC 2.3.1.38
   coenzyme A_C21H36N7O16P3S + stearoyl-[acp]_C18H35OSR <-> acyl-carrier protein_HSR + octadecanoyl-CoA_C39H70N7O17P3S  (cytosol)
   Genes: FAS1 [YKL182W]

17. [Acyl-carrier-protein] acetyltransferase, EC 2.3.1.38
   coenzyme A_C21H36N7O16P3S + tetradecanoyl-[acp]_C14H27OSR <-> acyl-carrier protein_HSR + myristoyl-CoA_C35H62N7O17P3S  (cytosol)
   Genes: FAS1 [YKL182W]

18. [Acyl-carrier-protein] acetyltransferase, EC 2.3.1.38
   coenzyme A_C21H36N7O16P3S + hexadecanoyl-[acp]_C16H31OSR <-> palmitoyl-CoA_C37H66N7O17P3S + acyl-carrier protein_HSR  (cytosol)
   Genes: FAS1 [YKL182W]

19. Acetyl-CoA carboxylase, EC 6.4.1.2
   acetyl-CoA_C23H38N7O17P3S + ATP_C10H16N5O13P3 + CO2_CO2 <-> ADP_C10H15N5O10P2 + phosphate_H3O4P + malonyl-CoA_C24H38N7O19P3S  (cytosol)
   Genes: ACC1 [YNR016C]

20. 3-oxoacyl-[acyl-carrier-protein] synthase, EC 2.3.1.41
   dodecanoyl-[acp]_C12H23OSR + malonyl-[acp]_C3H3O3SR -> acyl-carrier protein_HSR + 3-oxotetradecanoyl-[acp]_C14H25O2SR + CO2_CO2  (cytosol)
   Genes: FAS2 [YPL231W]

21. 3-oxoacyl-[acyl-carrier-protein] synthase, EC 2.3.1.41
   butyryl-[acp]_C4H7OSR + malonyl-[acp]_C3H3O3SR -> acyl-carrier protein_HSR + 3-oxohexanoyl-[acp]_C6H9O2SR + CO2_CO2  (cytosol)
   Genes: FAS2 [YPL231W]

22. 3-oxoacyl-[acyl-carrier-protein] synthase, EC 2.3.1.41
   octanoyl-[acp]_C8H15OSR + malonyl-[acp]_C3H3O3SR -> acyl-carrier protein_HSR + 3-oxodecanoyl-[acp]_C10H17O2SR + CO2_CO2  (cytosol)
   Genes: FAS2 [YPL231W]

23. 3-oxoacyl-[acyl-carrier-protein] reductase, EC 1.1.1.100
   NADPH_C21H30N7O17P3 + 3-oxodecanoyl-[acp]_C10H17O2SR <-> (R)-3-hydroxydecanoyl-[acp]_C10H19O2SR + NADP(+)_C21H28N7O17P3  (cytosol)
   Genes: FAS2 [YPL231W]

24. Enoyl-[acyl-carrier-protein] reductase [NADH], EC 1.3.1.9
   NADPH_C21H30N7O17P3 + trans-dodec-2-enoyl-[acp]_C12H21OSR <-> dodecanoyl-[acp]_C12H23OSR + NADP(+)_C21H28N7O17P3  (cytosol)
   Genes: FAS1 [YKL182W]

25. Acyl-[acyl-carrier-protein] hydrolase, EC 3.1.2.14
   dodecanoyl-[acp]_C12H23OSR -> acyl-carrier protein_HSR + lauric acid_C12H24O2  (cytosol)
   Genes: FAS1 [YKL182W]

26. Enoyl-[acyl-carrier-protein] reductase [NADH], EC 1.3.1.9
   NADPH_C21H30N7O17P3 + trans-but-2-enoyl-[acp] <-> butyryl-[acp]_C4H7OSR + NADP(+)_C21H28N7O17P3  (cytosol)
   Genes: FAS1 [YKL182W]

27. Enoyl-[acyl-carrier-protein] reductase [NADH], EC 1.3.1.9
   trans-octadec-2-enoyl-[acp]_C18H33OSR + NADPH_C21H30N7O17P3 <-> stearoyl-[acp]_C18H35OSR + NADP(+)_C21H28N7O17P3  (cytosol)
   Genes: FAS1 [YKL182W]

28. Enoyl-[acyl-carrier-protein] reductase [NADH], EC 1.3.1.9
   NADPH_C21H30N7O17P3 + trans-tetradec-2-enoyl-[acp]_C14H25OSR <-> tetradecanoyl-[acp]_C14H27OSR + NADP(+)_C21H28N7O17P3  (cytosol)
   Genes: FAS1 [YKL182W]

29. Enoyl-[acyl-carrier-protein] reductase [NADH], EC 1.3.1.9
   NADPH_C21H30N7O17P3 + trans-hex-2-enoyl-[acp]_C6H9OSR <-> hexanoyl-[acp]_C6H11OSR + NADP(+)_C21H28N7O17P3  (cytosol)
   Genes: FAS1 [YKL182W]

30. 3-oxoacyl-[acyl-carrier-protein] synthase, EC 2.3.1.41
   hexanoyl-[acp]_C6H11OSR + malonyl-[acp]_C3H3O3SR -> acyl-carrier protein_HSR + 3-oxooctanoyl-[acp]_C8H13O2SR + CO2_CO2  (cytosol)
   Genes: FAS2 [YPL231W]

31. 3-oxoacyl-[acyl-carrier-protein] reductase, EC 1.1.1.100
   3-oxooctanoyl-[acp]_C8H13O2SR + NADPH_C21H30N7O17P3 <-> (R)-3-hydroxyoctanoyl-[acp]_C8H15O2SR + NADP(+)_C21H28N7O17P3  (cytosol)
   Genes: FAS2 [YPL231W]

32. 3-oxoacyl-[acyl-carrier-protein] reductase, EC 1.1.1.100
   3-oxohexadecanoyl-[acp]_C16H29O2SR + NADPH_C21H30N7O17P3 <-> (R)-3-hydroxypalmitoyl-[acp]_C16H31O2SR + NADP(+)_C21H28N7O17P3  (cytosol)
   Genes: FAS2 [YPL231W]

33. 3-hydroxyacyl-[acyl-carrier-protein] dehydrase, EC 4.2.1.61
   (R)-3-hydroxyoctanoyl-[acp]_C8H15O2SR -> trans-oct-2-enoyl-[acp]_C8H13OSR  (cytosol)
   Genes: FAS1 [YKL182W]

34. Acyl-[acyl-carrier-protein] hydrolase, EC 3.1.2.14
   tetradecanoyl-[acp]_C14H27OSR -> acyl-carrier protein_HSR + myristic acid_C14H28O2  (cytosol)
   Genes: FAS1 [YKL182W]

35. 3-oxoacyl-[acyl-carrier-protein] synthase, EC 2.3.1.41
   tetradecanoyl-[acp]_C14H27OSR + malonyl-[acp]_C3H3O3SR -> acyl-carrier protein_HSR + 3-oxohexadecanoyl-[acp]_C16H29O2SR + CO2_CO2  (cytosol)
   Genes: FAS2 [YPL231W]

36. Acyl-[acyl-carrier-protein] hydrolase, EC 3.1.2.14
   stearoyl-[acp]_C18H35OSR -> acyl-carrier protein_HSR + stearic acid_C18H36O2  (cytosol)
   Genes: FAS1 [YKL182W]

37. 3-hydroxyacyl-[acyl-carrier-protein] dehydrase, EC 4.2.1.61
   (R)-3-hydroxydecanoyl-[acp]_C10H19O2SR -> trans-dec-2-enoyl-[acp]_C10H17OSR  (cytosol)
   Genes: FAS1 [YKL182W]

38. Acyl-[acyl-carrier-protein] hydrolase, EC 3.1.2.14
   decanoyl-[acp]_C10H19OSR -> acyl-carrier protein_HSR + decanoic acid_C10H20O2  (cytosol)
   Genes: FAS1 [YKL182W]

39. 3-hydroxyacyl-[acyl-carrier-protein] dehydrase, EC 4.2.1.61
   (R)-3-hydroxybutanoyl-[acp]_C4H7O2SR -> trans-but-2-enoyl-[acp]  (cytosol)
   Genes: FAS1 [YKL182W]

40. 3-hydroxyacyl-[acyl-carrier-protein] dehydrase, EC 4.2.1.61
   (R)-3-hydroxydodecanoyl-[acp]_C12H23O2SR -> trans-dodec-2-enoyl-[acp]_C12H21OSR  (cytosol)
   Genes: FAS1 [YKL182W]

41. 3-hydroxyacyl-[acyl-carrier-protein] dehydrase, EC 4.2.1.61
   (R)-3-hydroxyhexanoyl-[acp]_C6H11O2SR -> trans-hex-2-enoyl-[acp]_C6H9OSR  (cytosol)
   Genes: FAS1 [YKL182W]

42. 3-hydroxyacyl-[acyl-carrier-protein] dehydrase, EC 4.2.1.61
   (R)-3-hydroxytetradecanoyl-[acp]_C14H27O2SR -> trans-tetradec-2-enoyl-[acp]_C14H25OSR  (cytosol)
   Genes: FAS1 [YKL182W]

43. 3-hydroxyacyl-[acyl-carrier-protein] dehydrase, EC 4.2.1.61
   3-hydroxyoctadecanoyl-[acp]_C18H35O2SR -> trans-octadec-2-enoyl-[acp]_C18H33OSR  (cytosol)
   Genes: FAS1 [YKL182W]

44. Acyl-[acyl-carrier-protein] hydrolase, EC 3.1.2.14
   hexadecanoyl-[acp]_C16H31OSR -> acyl-carrier protein_HSR + palmitic acid_C16H32O2  (cytosol)
   Genes: FAS1 [YKL182W]

45. 3-hydroxyacyl-[acyl-carrier-protein] dehydrase, EC 4.2.1.61
   R-3-hydroxylhe 3-Keto-C22-CoA + NADPH_C21H30N7O17P3 -> 3-hydroxy-C22-CoA + NADP(+)_C21H28N7O17P3  (cytosol)
   Genes: FAS1 [YKL182W]

Genes: FAS2, FAS1, ACC1